Cytochrome c oxidase subunit 1 (gene COI, UniProt C5IS85, BMDBP00051)

Organism: Bos taurus
Type: enzyme
General function: Energy production and conversion
Specific function: Cytochrome c oxidase is the component of the respiratory chain that catalyzes the reduction of oxygen to water. Subunits 1-3 form the functional core of the enzyme complex. CO I is the catalytic subunit of the enzyme. Electrons originating in cytochrome c are transferred via the copper A center of subunit 2 and heme A of subunit 1 to the bimetallic center formed by heme A3 and copper B.

Pathways
Energy metabolism; Oxidative phosphorylation

Associated metabolites
Copper; Iron; Heme